Relations between molecules in a Homo sapiens pathway from HumanCyc.
The pairs below are inferred automatically from reactions and complexes. Any citations are for those, not for the pair itself.

- phosphatidylethanolamine is used to produce 2-acyl-sn-glycero-3-phosphocholine(1+).
- acyl-CoA is used to produce coenzyme A(4-) [PMID 4721607, 8049197, 8186247, 8241273, 8407899, 9212163 and 65 more].
- palmitoyl-CoA(4-) is used to produce coenzyme A(4-) [PMID 1634876, 1735445, 1988962, 2355017, 2661017, 2669958 and 69 more]; 1-palmitoyl-sn-glycerol 3-phosphate(2-).
- 1-palmitoyl-sn-glycerol 3-phosphate(2-) is used to produce coenzyme A(4-).
- sn-glycerol 3-phosphate(2-) is used to produce coenzyme A(4-) [PMID 12573444, 17170135, 17389595, 18238778, 18718904, 19336658]; 1-palmitoyl-sn-glycerol 3-phosphate(2-).
- CDP-choline(1-) is used to produce cytidine 5'-monophosphate(2-).
- acyl-CoA reacts with 1-palmitoyl-sn-glycerol 3-phosphate(2-).
- palmitoyl-CoA(4-) reacts with sn-glycerol 3-phosphate(2-) [PMID 12573444, 17170135, 17389595].

Genes (0): 
Small molecules (9): 1-palmitoyl-sn-glycerol 3-phosphate(2-); 2-acyl-sn-glycero-3-phosphocholine(1+); CDP-choline(1-); acyl-CoA; coenzyme A(4-); cytidine 5'-monophosphate(2-); palmitoyl-CoA(4-); phosphatidylethanolamine; sn-glycerol 3-phosphate(2-)

Pathway: palmitoyl ethanolamide biosynthesis